pyoverdine synthetase D (pvdD, PA2399)

Organism: Pseudomonas aeruginosa PAO1
Location: Cytoplasmic
General function: response to stimulus, biosynthetic process, metabolic process, pyoverdine biosynthetic process, pyoverdine biosynthetic process, pyoverdine biosynthetic process
Specific function: hydrolase activity, acting on ester bonds, catalytic activity, catalytic activity, catalytic activity, catalytic activity

Gene Ontology
Function: hydrolase activity, acting on ester bonds; catalytic activity; catalytic activity; catalytic activity; catalytic activity
Process: response to stimulus; biosynthetic process; metabolic process; pyoverdine biosynthetic process; pyoverdine biosynthetic process; pyoverdine biosynthetic process